AKT1-TNK2 complex
Homo sapiens, CORUM

After treatment of MEF cells with EGF, endogenous Akt1 and Ack1 form a stable complex that leads to AKT1 phosphorylation and AKT membrane localization (PMID: 20333297).

Synonyms: ACK1-AKT1 complex
Functions: activation of protein kinase B activity; regulation of cell population proliferation; regulation of peptidyl-tyrosine phosphorylation; protein localization to membrane
Cell line: HEK293T cells
Purification: anti bait coimmunoprecipitation
Reference: PMID 20333297

Subunits (2):
- AKT1 (AKT serine/threonine kinase 1): RAC-alpha serine/threonine-protein kinase
- TNK2 (tyrosine kinase non receptor 2): Activated CDC42 kinase 1
